Metabolic pathway with enzymes dependent on the molybdenum cofactor
Molybdenum Cofactor Deficiency: Mega Cisterna Magna in Two Consecutive Pregnancies and Review of the Literature. MC Alonzo Martínez, et al. Appl Clin Genet. 2020;13:49-55. PMC6999763, F2

Metabolic pathway with enzymes dependent on the molybdenum cofactor. Left, the sulfur-containing amino acid metabolism, with the accumulation of sulfite and s-sulfocysteine due to sulfite oxidase deficiency (dependent molybdenum cofactor enzyme). On the right, the purine metabolism with accumulation of hypoxanthine and xanthine in blood, as well as the decrease of uric acid levels in the blood.
